MNXR204199: reaction in the MetaNetX namespace

Reaction: S-adenosyl-L-homocysteine + H(+) + cyclosporin A metabolite M26 = S-adenosyl-L-methionine + AM1c4N9 (cyclosporine)
Mass and charge balanced.
Compounds:
- S-adenosyl-L-homocysteine (MNXM1102167; chebi:57856), C14H20N6O5S, charge 0, SMILES NC1=NC=NC2=C1N=CN2[C@@H]1O[C@H](CSCC[C@H]([NH3+])C(=O)[O-])[C@@H](O)[C@H]1O
- H(+) (MNXM1; mnx:PROTON), H, charge 1, SMILES [H+]
- cyclosporin A metabolite M26 (MNXM746095; chebi:140177), C62H111N11O14, charge 0, SMILES CC[C@@H]1NC(=O)[C@H]([C@@H]2OC(CCO)C[C@H]2C)N(C)C(=O)[C@H](C(C)C)N(C)C(=O)[C@H](CC(C)C)N(C)C(=O)[C@H](CC(C)(C)O)N(C)C(=O)[C@@H](C)NC(=O)[C@H](C)NC(=O)[C@H](CC(C)C)N(C)C(=O)[C@H](C(C)C)NC(=O)[C@H](CC(C)C)N(C)C(=O)CN(C)C1=O
- S-adenosyl-L-methionine (MNXM1363767; chebi:59789), C15H23N6O5S, charge 1, SMILES C[S+](CC[C@H]([NH3+])C(=O)[O-])C[C@H]1O[C@@H](N2C=NC3=C2N=CN=C3N)[C@H](O)[C@@H]1O
- AM1c4N9 (cyclosporine) (MNXM744609; biggM:am1c4n9cs), C61H109N11O14, charge 0, SMILES CCCC1C(=O)NC(C(C)C)C(=O)N(C)C(CC(C)C)C(=O)NC(C)C(=O)NC(C)C(=O)N(C)C(CC(C)CO)C(=O)N(C)C(CC(C)C)C(=O)N(C)C(C(C)C)C(=O)N(C)C(C2OC(CCO)CC2C)C(=O)NC(CC)C(=O)N(C)CC(=O)N1C

The same reaction in each source database:
- VMH AM1C4N9CShc: h + S-Adenosyl-L-homocysteine + AM1c9 (cyclosporine) => S-Adenosyl-L-methionine + AM1c4N9 (cyclosporine)
